Regulon: CsoR regulon
Organism: Brevibacterium linens BL2
Source: RegPrecise 3
Regulator type: Transcription factor
Regulation mode: repressor
Size: 3 genes in 1 operons
Method: comparative genomics reconstruction; positions are relative to the first gene's start codon
Biological process: Copper resistance
Effector: Copper ion, (Cu+)
Regulator family: CsoR
Regulator locus tag: BlinB01000850
Regulog: CsoR - Micrococcineae

Regulated operons:
Operon csoR-copP-copA
  Site: ATACCCTAAGGGGGTAT at -28 (score 6)
  csoR (BlinB01000850): Copper resistance transcriptional regulator CsoR, CsoR family
  copP (BlinB01000849): Heavy metal transport/detoxification protein
  copA (BlinB01000848): Copper-translocating P-type ATPase (EC 3.6.3.4)
